MNXR112954: R09535

Reaction: angiotensin II (MNXM3036) + H2O (WATER) = angiotensin-(1-7) (MNXM5180) + L-phenylalanine (MNXM741664)
Mass and charge balanced.
EC numbers: 3.4.17.23 (angiotensin-converting enzyme 2)

The same reaction in each source database:
- KEGG R09535: Angiotensin II + H2O <=> Angiotensin (1-7) + L-Phenylalanine
- MetaCyc RXN-11112: angiotensin-2 + H2O => angiotensin-1-7 + L-phenylalanine
- Rhea 26554: angiotensin II + H2O = angiotensin-(1-7) + L-phenylalanine
- SABIO-RK 13097: H2O + Angiotensin II = L-Phenylalanine + Angiotensin-(1-7)
- ModelSEED rxn16377 (R09535; ACE-2; ACE2; Tmem27; angiotensin converting enzyme 2; angiotensin converting enzyme-2; angiotensin-converting enzyme 2; hACE2): H2O + Angiotonin = L-Phenylalanine + Angiotensin (1-7)
